# Selenium-binding protein 1 (gene SELENBP1, UniProt Q2KJ32, BMDBP01894)

Organism: Bos taurus
Type: enzyme
EC: 1.8.3.4
General function: Involved in selenium binding
Specific function: Catalyzes the oxidation of methanethiol, an organosulfur compound known to be produced in substantial amounts by gut bacteria (By similarity). Selenium-binding protein which may be involved in the sensing of reactive xenobiotics in the cytoplasm. May be involved in intra-Golgi protein transport.

## Associated metabolites
Selenium

## Pathways
Organosulfur degradation